MNXR204972: reaction in the MetaNetX namespace

Reaction: NADH + 2 H(+) + glycine + phosphate = acetyl phosphate + NH4(+) + NAD(+) + H2O
Mass and charge balanced.
Compounds:
- NADH (MNXM10; chebi:57945), C21H27N7O14P2, charge -2, SMILES NC(=O)C1=CN([C@@H]2O[C@H](COP(=O)([O-])OP(=O)([O-])OC[C@H]3O[C@@H](N4C=NC5=C4N=CN=C5N)[C@H](O)[C@@H]3O)[C@@H](O)[C@H]2O)C=CC1
- H(+) (MNXM1; mnx:PROTON), H, charge 1, SMILES [H+]
- glycine (MNXM29; chebi:57305), C2H5NO2, charge 0, SMILES [NH3+]CC(=O)[O-]
- phosphate (MNXM9; chebi:43474), HO4P, charge -2, SMILES [H]OP(=O)([O-])[O-]
- acetyl phosphate (MNXM280; chebi:22191), C2H3O5P, charge -2, SMILES CC(=O)OP(=O)([O-])[O-]
- NH4(+) (MNXM729302; chebi:28938), H4N, charge 1, SMILES [H][N+]([H])([H])[H]
- NAD(+) (MNXM8; chebi:57540), C21H26N7O14P2, charge -1, SMILES NC(=O)C1=CC=C[N+]([C@@H]2O[C@H](COP(=O)([O-])OP(=O)([O-])OC[C@H]3O[C@@H](N4C=NC5=C4N=CN=C5N)[C@H](O)[C@@H]3O)[C@@H](O)[C@H]2O)=C1
- H2O (WATER; mnx:WATER), H2O, charge 0, SMILES [H]O[H]

The same reaction in each source database:
- VMH GLYR: 2 h + Nicotinamide adenine dinucleotide - reduced + hydrogenphosphate + Glycine => Water + Nicotinamide adenine dinucleotide + Ammonium + Acetyl phosphate
